Nup93: innate immunity interactions
Curated in InnateDB. Organism: Mus musculus.

- Stat4 interacts with Nup93 (transcriptional regulation; Nup93 dna). chromatin immunoprecipitation array, CD4-positive helper T cell, PMID 19710469